nitrosobis(2-oxopropyl)amine
Rattus norvegicus, Comparative Toxicogenomics Database, MeSH C013622

Nitrosobis(2-oxopropyl)amine results in increased expression of protein:
- Hmgb2, Mki67 (PMID 29877212)
